# GARP tethering complex
Organism: Homo sapiens
Complex Portal accession: CPX-6208
Also called: GARP complex; Golgi-Associated Recycling Protein complex; CATCHR family complex

Multisubunit tethering complex involved in retrograde transport from early and late endosomes to the trans-Golgi network (TGN).

Gene Ontology: GARP complex (GO:0000938); retrograde transport, endosome to Golgi (GO:0042147)

Components:
VPS53 (Vacuolar protein sorting-associated protein 53 homolog, UniProt Q5VIR6)
VPS52 (Vacuolar protein sorting-associated protein 52 homolog, UniProt Q8N1B4)
VPS54 (Vacuolar protein sorting-associated protein 54, UniProt Q9P1Q0)
VPS51 (Vacuolar protein sorting-associated protein 51 homolog, UniProt Q9UID3)

Evidence: biological system reconstruction evidence based on inference from background scientific knowledge used in manual assertion (ECO:0005547)
References: PMID 25799061